H3K9-met (Histone H3 lysine 9 methylated)
Signalling relations curated in SPIKE. Organism: Homo sapiens.

Member of: H3 (complex)
Upstream: H3K9-unmet activates (+) H3K9-met. Unreal regulation im the aim for map creation
Upstream: KDM4C activates (+) the regulation of H3K9-unmet by H3K9-met by demethylation, acting on H3K9-met [Chen 2010, PMID 20042601]
Upstream: KDM4D activates (+) the regulation of H3K9-unmet by H3K9-met by demethylation, acting on H3K9-met [Chen 2010, PMID 20042601]
Upstream: KDM4 activates (+) the regulation of H3K9-unmet by H3K9-met by demethylation, acting on H3K9-met [Chen 2010, PMID 20042601]
Upstream: KDM4B activates (+) the regulation of H3K9-unmet by H3K9-met by demethylation, acting on H3K9-met [Whetstine 2006, PMID 16603238]
Upstream: KDM1A activates (+) the regulation of H3K9-unmet by H3K9-met by dehydroxylation, acting on H3K9-met [Shi 2007, PMID 17218267]
Upstream: KDM4A activates (+) the regulation of H3K9-unmet by H3K9-met by demethylation, acting on H3K9-met [Chen 2010, PMID 20042601]
Upstream: KDM3A activates (+) the regulation of H3K9-unmet by H3K9-met by demethylation, acting on H3K9-met [Chen 2010, PMID 20042601]
Upstream: PHF8 activates (+) the regulation of H3K9-unmet by H3K9-met by demethylation, acting on H3K9-met [Feng 2010, PMID 20208542]
Upstream: KDM7A activates (+) the regulation of H3K9-unmet by H3K9-met by demethylation, acting on H3K9-met [Huang 2010, PMID 20084082]
Downstream: H3K9-met activates (+) H3K9-unmet. Unreal regulation im the aim for map creation